Organism: Homo sapiens

Regulation collected from pathway and interaction resources:
PRKCA (Protein kinase C alpha type) inhibits [this gene product] [HPRD, PhosphoPoint, PhosphoSite, SIGNOR, iPTMnet; PMID 14699138]
PRKCB (Protein kinase C beta type) inhibits [this gene product] [HPRD, PhosphoPoint, PhosphoSite, SIGNOR, iPTMnet; PMID 14699138]
PRKCD (Protein kinase C delta type) inhibits [this gene product] [HPRD, InnateDB, PhosphoPoint, PhosphoSite, SIGNOR, iPTMnet; PMID 14699138]
PRKCG (Protein kinase C gamma type) inhibits [this gene product] [HPRD, PhosphoPoint, PhosphoSite, SIGNOR, iPTMnet; PMID 14699138]
PRKCQ (Protein kinase C theta type) inhibits [this gene product] [HPRD, InnateDB, PhosphoPoint, PhosphoSite, SIGNOR, iPTMnet; PMID 14699138]
PRKCZ (Protein kinase C zeta type) inhibits [this gene product] [HPRD, InnateDB, PhosphoPoint, PhosphoSite, SIGNOR, iPTMnet; PMID 14699138]
AR (Androgen receptor) regulates transcription of [this gene product] [HTRIdb; PMID 20610535]
Phosphorylation at Thr354 by PRKCD [HPRD, KEA, PhosphoSite, SIGNOR; PMID 14699138]; PRKCB [HPRD, KEA, PhosphoSite, SIGNOR; PMID 14699138]; PRKCZ [HPRD, KEA, PhosphoSite, SIGNOR; PMID 14699138]; PRKCG [HPRD, KEA, PhosphoSite, SIGNOR; PMID 14699138]; PRKCQ [HPRD, KEA, PhosphoSite, SIGNOR; PMID 14699138]; PRKCA [HPRD, KEA, PhosphoSite, SIGNOR; PMID 14699138]
Phosphorylation at Thr375 by PRKCD [HPRD, KEA, PhosphoSite, SIGNOR; PMID 14699138]; PRKCB [HPRD, KEA, PhosphoSite, SIGNOR; PMID 14699138]; PRKCZ [HPRD, KEA, PhosphoSite, SIGNOR; PMID 14699138]; PRKCG [HPRD, KEA, PhosphoSite, SIGNOR; PMID 14699138]; PRKCQ [HPRD, KEA, PhosphoSite, SIGNOR; PMID 14699138]; PRKCA [HPRD, KEA, PhosphoSite, SIGNOR; PMID 14699138]
Binding partners, no direction known: C1QBP [HINT, HPRD, Lit-BM-17, SPIKE; PMID 16455055, 19523114]; CHD3 [HINT, HPRD, Lit-BM-17, SPIKE; PMID 12505151, 16455055, 16169070]; ENO2 [HPRD, SPIKE; PMID 16169070]; FRA10AC1 [HPRD, SPIKE; PMID 16169070]; PRMT1 [HINT, HPRD, Lit-BM-17, SPIKE; PMID 16879614, 16169070, 16713569]; RACK1 [HINT, HPRD, Lit-BM-17; PMID 14699138, 16455055]; SRSF9 [Lit-BM-17, SPIKE; PMID 19523114]; SYNCRIP [Lit-BM-17, SPIKE; PMID 19523114]; VIM [HPRD, SPIKE; PMID 16169070]; YBX1 [HINT, HPRD, Lit-BM-17, SPIKE; PMID 16455055, 19523114]

Intercellular roles and location: ecm, intracellular

Target: HABP4
Identifier: Q5JVS0
Protein name: Intracellular hyaluronan-binding protein 4